Reaction catalysed:
- L-homoserine + succinyl-CoA = O-succinyl-L-homoserine + CoA
Rhea reactions: L-homoserine + succinyl-CoA = O-succinyl-L-homoserine + CoA (RHEA:22008)
Pathways recorded on its proteins:
- Amino-acid biosynthesis; L-methionine biosynthesis via de novo pathway; O-succinyl-L-homoserine from L-homoserine (204)
- Amino-acid biosynthesis; L-cysteine biosynthesis; L-cysteine from L-serine (4)

Swiss-Prot proteins (208 in 206 organisms):
- Acidithiobacillus ferrooxidans (strain ATCC 23270 / DSM 14882 / CIP 104768 / NCIMB 8455) (Ferrobacillus ferrooxidans (strain ATCC 23270)): metXS (B7J437)
- Acidithiobacillus ferrooxidans (strain ATCC 53993 / BNL-5-31) (Leptospirillum ferrooxidans (ATCC 53993)): metXS (B5ELV1)
- Acinetobacter baumannii (strain AB0057): metXS (B7I4X4)
- Acinetobacter baumannii (strain AB307-0294): metXS (B7H098)
- Acinetobacter baumannii (strain ACICU): metXS (B2I3B6)
- Acinetobacter baumannii (strain ATCC 17978 / DSM 105126 / CIP 53.77 / LMG 1025 / NCDC KC755 / 5377): metXS (A3M1Y2)
- Acinetobacter baumannii (strain AYE): metXS (B0V4S0)
- Acinetobacter baumannii (strain SDF): metXS (B0VL51)
- Acinetobacter baylyi (strain ATCC 33305 / BD413 / ADP1): metXS (Q6FEQ3)
- Aeromonas hydrophila subsp. hydrophila (strain ATCC 7966 / DSM 30187 / BCRC 13018 / CCUG 14551 / JCM 1027 / KCTC 2358 / NCIMB 9240 / NCTC 8049): metAS (A0KFJ6)
- Aeromonas salmonicida (strain A449): metAS (A4SRY4)
- Aliivibrio fischeri (strain MJ11) (Vibrio fischeri): metAS (B5FA49)
- Aliivibrio salmonicida (strain LFI1238) (Vibrio salmonicida (strain LFI1238)): metAS (B6EKK3)
- Alkalilimnicola ehrlichii (strain ATCC BAA-1101 / DSM 17681 / MLHE-1): metXS (Q0ABU4)
- Allochromatium vinosum (strain ATCC 17899 / DSM 180 / NBRC 103801 / NCIMB 10441 / D) (Chromatium vinosum): metAS (D3RNP0)
- Alteromonas mediterranea (strain DSM 17117 / CIP 110805 / LMG 28347 / Deep ecotype): metAS (B4RUL1)
- Aromatoleum aromaticum (strain DSM 19018 / LMG 30748 / EbN1) (Azoarcus sp. (strain EbN1)): metXS (Q5P4R1)
- Azoarcus olearius: metXS (A1KCN1)
- Azotobacter vinelandii (strain DJ / ATCC BAA-1303): metXS (C1DI67)
- Blochmanniella pennsylvanica (strain BPEN): metAS (Q491U9)
- Bordetella avium (strain 197N): metXS (Q2KU63)
- Bordetella bronchiseptica (strain ATCC BAA-588 / NCTC 13252 / RB50) (Alcaligenes bronchisepticus): metXS (Q7WES8)
- Bordetella parapertussis (strain 12822 / ATCC BAA-587 / NCTC 13253): metXS (Q7W3F8)
- Bordetella pertussis (strain Tohama I / ATCC BAA-589 / NCTC 13251): metXS (Q7W0P6)
- Bordetella petrii (strain ATCC BAA-461 / DSM 12804 / CCUG 43448 / CIP 107267 / Se-1111R): metXS (A9I0E6)
- Bradyrhizobium japonicum: metAS (A0A1D3PCJ5)
- Brevundimonas diminuta (strain ATCC 11568 / DSM 7234 / NBRC 12697 / NCIMB 9393 / NCTC 8545): metXS (F4QV02)
- Burkholderia ambifaria (strain ATCC BAA-244 / DSM 16087 / CCUG 44356 / LMG 19182 / AMMD) (Burkholderia cepacia (strain AMMD)): metXS (Q0BAW3)
- Burkholderia ambifaria (strain MC40-6): metXS (B1YPU9)
- Burkholderia cenocepacia (strain ATCC BAA-245 / DSM 16553 / LMG 16656 / NCTC 13227 / J2315 / CF5610) (Burkholderia cepacia (strain J2315)): metXS (B4E7Y5)
- Burkholderia cenocepacia (strain HI2424): metXS (A0KBH0)
- Burkholderia lata (strain ATCC 17760 / DSM 23089 / LMG 22485 / NCIMB 9086 / R18194 / 383): metXS (Q39BX2)
- Burkholderia mallei (strain ATCC 23344): metXS (Q62F07)
- Burkholderia mallei (strain NCTC 10229): metXS (A2S877)
- Burkholderia mallei (strain NCTC 10247): metXS (A3MRS1)
- Burkholderia mallei (strain SAVP1): metXS (A1V7J8)
- Burkholderia multivorans (strain ATCC 17616 / 249): metXS (A9AC42)
- Burkholderia orbicola (strain AU 1054): metXS (Q1BSM1)
- Burkholderia orbicola (strain MC0-3): metXS (B1K0G8)
- Burkholderia pseudomallei (strain 1106a): metXS (A3NQ54)
- Burkholderia pseudomallei (strain 1710b): metXS (Q3JXB2)
- Burkholderia pseudomallei (strain 668): metXS (A3N4G4)
- Burkholderia pseudomallei (strain K96243): metXS (Q63YJ0)
- Burkholderia thailandensis (strain ATCC 700388 / DSM 13276 / CCUG 48851 / CIP 106301 / E264): metXS (Q2T284)
- Burkholderia vietnamiensis (strain G4 / LMG 22486) (Burkholderia cepacia (strain R1808)): metXS (A4JIS1)
- Cardiobacterium hominis (strain ATCC 15826 / DSM 8339 / NCTC 10426 / 6573): metAS (C8NA81)
- Cellvibrio japonicus (strain Ueda107) (Pseudomonas fluorescens subsp. cellulosa): metXS (B3PFK3)
- Chromobacterium violaceum (strain ATCC 12472 / DSM 30191 / JCM 1249 / CCUG 213 / NBRC 12614 / NCIMB 9131 / NCTC 9757 / MK): metXS (Q7NZY3)
- Citrobacter koseri (strain ATCC BAA-895 / CDC 4225-83 / SGSC4696): metAS (A8ANC0)
- Comamonas testosteroni (strain DSM 14576 / KF-1) (Pseudomonas testosteroni): metXS (B7X2B6)
- Cronobacter sakazakii (strain ATCC BAA-894) (Enterobacter sakazakii): metAS (A7MPD4)
- Cupriavidus metallidurans (strain ATCC 43123 / DSM 2839 / NBRC 102507 / CH34) (Ralstonia metallidurans): metXS (Q1LS47)
- Cupriavidus necator (strain ATCC 17699 / DSM 428 / KCTC 22496 / NCIMB 10442 / H16 / Stanier 337) (Ralstonia eutropha): metXS (Q0KF58)
- Cupriavidus pinatubonensis (strain JMP 134 / LMG 1197) (Cupriavidus necator (strain JMP 134)): metXS (Q476W5)
- Cupriavidus taiwanensis (strain DSM 17343 / BCRC 17206 / CCUG 44338 / CIP 107171 / LMG 19424 / R1) (Ralstonia taiwanensis (strain LMG 19424)): metXS (B2AGC8)
- Dechloromonas aromatica (strain RCB): metXS (Q47JU2)
- Ectopseudomonas mendocina (strain ymp) (Pseudomonas mendocina): metXS (A4XZY6)
- Edwardsiella ictaluri (strain 93-146): metAS (C5BF07)
- Enterobacter sp. (strain 638): metAS (A4W5C7)
- Erwinia tasmaniensis (strain DSM 17950 / CFBP 7177 / CIP 109463 / NCPPB 4357 / Et1/99): metAS (B2VK85)
- Escherichia coli (strain 55989 / EAEC): metAS (B7LAV1)
- Escherichia coli (strain ATCC 8739 / DSM 1576 / NBRC 3972 / NCIMB 8545 / WDCM 00012 / Crooks): metAS (B1IUN9)
- Escherichia coli (strain K12 / DH10B): metAS (B1XC12)
- Escherichia coli (strain K12 / MC4100 / BW2952): metAS (C5A0V0)
- Escherichia coli (strain K12): metAS (P07623)
- Escherichia coli (strain SE11): metAS (B6I5M1)
- Escherichia coli (strain SMS-3-5 / SECEC): metAS (B1LPH0)
- Escherichia coli (strain UTI89 / UPEC): metAS (Q1R3T4)
- Escherichia coli O127:H6 (strain E2348/69 / EPEC): metAS (B7UPG4)
- Escherichia coli O139:H28 (strain E24377A / ETEC): metAS (A7ZUM6)
- Escherichia coli O157:H7: metAS (Q8X610)
- Escherichia coli O157:H7 (strain EC4115 / EHEC): metAS (B5Z0A5)
- Escherichia coli O17:K52:H18 (strain UMN026 / ExPEC): metAS (B7NFU9)
- Escherichia coli O1:K1 / APEC: metAS (A1AII3)
- Escherichia coli O45:K1 (strain S88 / ExPEC): metAS (B7MIZ5)
- Escherichia coli O6:H1 (strain CFT073 / ATCC 700928 / UPEC): metAS (Q8FB64)
- Escherichia coli O6:K15:H31 (strain 536 / UPEC): metAS (Q0TA56)
- Escherichia coli O7:K1 (strain IAI39 / ExPEC): metAS (B7NRU2)
- Escherichia coli O8 (strain IAI1): metAS (B7M7R7)
- Escherichia coli O81 (strain ED1a): metAS (B7MRD7)
- Escherichia coli O9:H4 (strain HS): metAS (A8A7A9)
- Escherichia fergusonii (strain ATCC 35469 / DSM 13698 / CCUG 18766 / IAM 14443 / JCM 21226 / LMG 7866 / NBRC 102419 / NCTC 12128 / CDC 0568-73): metAS (B7LKA1)
- Frateuria aurantia (strain ATCC 33424 / DSM 6220 / KCTC 2777 / LMG 1558 / NBRC 3245 / NCIMB 13370) (Acetobacter aurantius): Fraau_1049 (H8L374)
- Hahella chejuensis (strain KCTC 2396): metXS (Q2S8M0)
- Halorhodospira halophila (strain DSM 244 / SL1) (Ectothiorhodospira halophila (strain DSM 244 / SL1)): metXS (A1WVL3)
- Halothiobacillus neapolitanus (strain ATCC 23641 / DSM 15147 / CIP 104769 / NCIMB 8539 / c2) (Thiobacillus neapolitanus): metXS (D0L1T6)
- Herminiimonas arsenicoxydans: metXS (A4G1K0)
- Hydrogenovibrio crunogenus (strain DSM 25203 / XCL-2) (Thiomicrospira crunogena): metXS (Q31EJ2)
- Janthinobacterium sp. (strain Marseille) (Minibacterium massiliensis): metXS (A6SUC4)
- Klebsiella pneumoniae subsp. pneumoniae (strain ATCC 700721 / MGH 78578): metAS (A6TGR5)
- Klebsiella variicola (strain 342) (Klebsiella pneumoniae): metAS (B5XYD0)
- Laribacter hongkongensis (strain HLHK9): metXS (C1D4Z8)
- Leptothrix cholodnii (strain ATCC 51168 / LMG 8142 / SP-6) (Leptothrix discophora (strain SP-6)): metXS (B1XW69)
- Litchfieldella anticariensis (strain DSM 16096 / CECT 5854 / CIP 108499 / LMG 22089 / FP35) (Halomonas anticariensis): metXS (S2L5R8), L861_05420 (S2KHP1)
- Magnetococcus marinus (strain ATCC BAA-1437 / JCM 17883 / MC-1): metXS (A0LCI7)
- Marinobacter nauticus (strain ATCC 700491 / DSM 11845 / VT8) (Marinobacter aquaeolei): metXS (A1TY14)
- Marinomonas sp. (strain MWYL1): metXS (A6W3E8)
- Methylibium petroleiphilum (strain ATCC BAA-1232 / LMG 22953 / PM1): metXS (A2SLU8)
- Methylobacter tundripaludum (strain ATCC BAA-1195 / DSM 17260 / SV96): metAS (G3ISL7)
- Methylococcus capsulatus (strain ATCC 33009 / NCIMB 11132 / Bath): metAS (Q606Y5)
- Methylorubrum extorquens (strain DSM 6343 / CIP 106787 / DM4) (Methylobacterium extorquens): metAS (C7C8V4)
- Neisseria gonorrhoeae: metXS (A0A0I9QGZ7)
- Neisseria gonorrhoeae (strain ATCC 700825 / FA 1090): metXS (Q5F858)
- Neisseria meningitidis serogroup A / serotype 4A (strain DSM 15465 / Z2491): metXS (Q9JUT9)
- Neisseria meningitidis serogroup B (strain ATCC BAA-335 / MC58): metXS (Q9JZQ5)
- Nitrosococcus oceani (strain ATCC 19707 / BCRC 17464 / JCM 30415 / NCIMB 11848 / C-107): metAS (Q3J7P0)
- Nitrosomonas europaea (strain ATCC 19718 / CIP 103999 / KCTC 2705 / NBRC 14298): metXS (Q81ZZ5)
- Nitrosomonas eutropha (strain DSM 101675 / C91 / Nm57): metXS (Q0AIM3)
- Nitrosospira multiformis (strain ATCC 25196 / NCIMB 11849 / C 71): metXS (Q2YCJ2)
- Nocardioides sp. (strain ATCC BAA-499 / JS614): metXS (A1SMU5)
- Paraburkholderia phymatum (strain DSM 17167 / CIP 108236 / LMG 21445 / STM815) (Burkholderia phymatum): metXS (B2JJW9)
- Paraburkholderia phytofirmans (strain DSM 17436 / LMG 22146 / PsJN) (Burkholderia phytofirmans): metXS (B2T1N1)
- Paraburkholderia xenovorans (strain LB400): metXS (Q146X7)
- Pectobacterium atrosepticum (strain SCRI 1043 / ATCC BAA-672) (Erwinia carotovora subsp. atroseptica): metAS (Q6D009)
- Pectobacterium carotovorum subsp. carotovorum (strain PC1): metAS (C6DFQ6)
- Pelagibacterium halotolerans (strain DSM 22347 / JCM 15775 / CGMCC 1.7692 / B2): metAS (G4RES5)
- Photobacterium profundum (strain SS9): metAS (Q6LV74)
- Photorhabdus laumondii subsp. laumondii (strain DSM 15139 / CIP 105565 / TT01) (Photorhabdus luminescens subsp. laumondii): metAS (Q7MZ97)
- Proteus mirabilis (strain HI4320): metAS (B4EYS9)
- Pseudoalteromonas atlantica (strain T6c / ATCC BAA-1087): metAS (Q15RG1)
- Pseudoalteromonas translucida (strain TAC 125): metAS (Q3IHM8)
- Pseudomonas aeruginosa (strain ATCC 15692 / DSM 22644 / CIP 104116 / JCM 14847 / LMG 12228 / 1C / PRS 101 / PAO1): metXS (P57714)
- Pseudomonas aeruginosa (strain LESB58): metXS (B7V3X6)
- Pseudomonas aeruginosa (strain UCBPP-PA14): metXS (Q02U23)
- Pseudomonas entomophila (strain DSM 28517 / CCUG 61470 / CECT 7985 / L48): metXS (Q1IGC6)
- Pseudomonas fluorescens (strain ATCC BAA-477 / NRRL B-23932 / Pf-5): metXS (Q4K4D3)
- Pseudomonas fluorescens (strain Pf0-1): metXS (Q3K594)
- Pseudomonas fluorescens (strain SBW25): metXS (C3K3L0)
- Pseudomonas paraeruginosa (strain DSM 24068 / PA7) (Pseudomonas aeruginosa (strain PA7)): metXS (A6UYJ9)
- Pseudomonas putida (strain ATCC 47054 / DSM 6125 / CFBP 8728 / NCIMB 11950 / KT2440): metXS (Q88CT3)
- Pseudomonas putida (strain ATCC 700007 / DSM 6899 / JCM 31910 / BCRC 17059 / LMG 24140 / F1): metXS (A5WAD0)
- Pseudomonas putida (strain GB-1): metXS (B0KN51)
- Pseudomonas putida (strain W619): metXS (B1J2H5)
- Pseudomonas savastanoi pv. phaseolicola (strain 1448A / Race 6) (Pseudomonas syringae pv. phaseolicola (strain 1448A / Race 6)): metXS (Q48PA1)
- Pseudomonas syringae pv. syringae (strain B728a): metXS (Q4ZZ78)
- Pseudomonas syringae pv. tomato (strain ATCC BAA-871 / DC3000): metXS (Q87V90)
- Psychrobacter arcticus (strain DSM 17307 / VKM B-2377 / 273-4): metXS (Q4FUR4)
- Psychromonas ingrahamii (strain DSM 17664 / CCUG 51855 / 37): metAS (A1SR71)
- Ralstonia nicotianae (strain ATCC BAA-1114 / GMI1000) (Ralstonia solanacearum): metXS (Q8Y3F3)
- Ralstonia pickettii (strain 12J): metXS (B2U7Y8)
- Rhodopseudomonas palustris: metAS (A0A1D3PCI9)
- Saccharophagus degradans (strain 2-40 / ATCC 43961 / DSM 17024): metXS (Q21EI0)
- Salmonella agona (strain SL483): metAS (B5F1J1)
- Salmonella arizonae (strain ATCC BAA-731 / CDC346-86 / RSK2980): metAS (A9MHC0)
- Salmonella choleraesuis (strain SC-B67): metAS (Q57H45)
- Salmonella dublin (strain CT_02021853): metAS (B5FQM3)
- Salmonella enteritidis PT4 (strain P125109): metAS (B5QYG3)
- Salmonella gallinarum (strain 287/91 / NCTC 13346): metAS (B5R7Q1)
- Salmonella heidelberg (strain SL476): metAS (B4TDF7)
- Salmonella newport (strain SL254): metAS (B4T110)
- Salmonella paratyphi A (strain AKU_12601): metAS (B5BJS7)
- Salmonella paratyphi A (strain ATCC 9150 / SARB42): metAS (Q5PKY6)
- Salmonella paratyphi B (strain ATCC BAA-1250 / SPB7): metAS (A9N0M3)
- Salmonella paratyphi C (strain RKS4594): metAS (C0Q486)
- Salmonella schwarzengrund (strain CVM19633): metAS (B4TQL9)
- Salmonella typhi: metAS (Q8Z1W1)
- Salmonella typhimurium (strain LT2 / SGSC1412 / ATCC 700720): metAS (P37413)
- Serratia proteamaculans (strain 568): metAS (A8GKF8)
- Shewanella amazonensis (strain ATCC BAA-1098 / SB2B): metAS (A1S5C5)
- Shewanella baltica (strain OS155 / ATCC BAA-1091): metAS (A3D2P8)
- Shewanella baltica (strain OS185): metAS (A6WLE9)
- Shewanella baltica (strain OS195): metAS (A9KVF7)
- Shewanella baltica (strain OS223): metAS (B8E7M2)
- Shewanella denitrificans (strain OS217 / ATCC BAA-1090 / DSM 15013): metAS (Q12L09)
- Shewanella frigidimarina (strain NCIMB 400): metAS (Q084X6)
- Shewanella halifaxensis (strain HAW-EB4): metAS (B0TMS3)
- Shewanella loihica (strain ATCC BAA-1088 / PV-4): metAS (A3QG19)
- Shewanella oneidensis (strain ATCC 700550 / JCM 31522 / CIP 106686 / LMG 19005 / NCIMB 14063 / MR-1): metAS (Q8EGC8)
- Shewanella pealeana (strain ATCC 700345 / ANG-SQ1): metAS (A8H6B7)
- Shewanella piezotolerans (strain WP3 / JCM 13877): metAS (B8CRT5)
- Shewanella putrefaciens (strain CN-32 / ATCC BAA-453): metAS (A4Y589)
- Shewanella sediminis (strain HAW-EB3): metAS (A8FTB0)
- Shewanella sp. (strain ANA-3): metAS (A0KYY0)
- Shewanella sp. (strain MR-4): metAS (Q0HGZ8)
- Shewanella sp. (strain MR-7): metAS (Q0HTA5)
- Shewanella sp. (strain W3-18-1): metAS (A1RLI0)
- Shewanella woodyi (strain ATCC 51908 / MS32): metAS (B1KMU6)
- Shigella boydii serotype 18 (strain CDC 3083-94 / BS512): metAS (B2TWJ5)
- Shigella boydii serotype 4 (strain Sb227): metAS (Q31TY9)
- Shigella dysenteriae serotype 1 (strain Sd197): metAS (Q328N3)
- Shigella flexneri serotype 5b (strain 8401): metAS (Q0SXZ2)
- Shigella sonnei (strain Ss046): metAS (Q3YUX6)
- Stenotrophomonas maltophilia (Pseudomonas maltophilia) (Xanthomonas maltophilia): A0A0I9RJ56
- Stutzerimonas stutzeri (strain A1501) (Pseudomonas stutzeri): metXS (A4VRJ2)
- Teredinibacter turnerae (strain ATCC 39867 / T7901): metXS (C5BLJ8)
- Thioalkalivibrio nitratireducens (strain DSM 14787 / UNIQEM 213 / ALEN2): metAS (L0E1U3)
- Thiobacillus denitrificans (strain ATCC 25259 / T1): metAS (Q3SM51)
- Thiothrix nivea (strain ATCC 35100 / DSM 5205 / JP2): metAS (I3BN39)
- Tolumonas auensis (strain DSM 9187 / NBRC 110442 / TA 4): metAS (C4L881)
- Vibrio atlanticus (strain LGP32) (Vibrio splendidus (strain Mel32)): metAS (B7VPB2)
- Vibrio campbellii (strain ATCC BAA-1116): metAS (A7N0F0)
- Vibrio cholerae serotype O1 (strain ATCC 39315 / El Tor Inaba N16961): metAS (Q9KRM5)
- Vibrio parahaemolyticus serotype O3:K6 (strain RIMD 2210633): metAS (Q87NW7)
- Vibrio vulnificus (strain CMCP6): metAS (Q8D937)
- Vibrio vulnificus (strain YJ016): metAS (Q7MLD5)
- Xanthomonas campestris pv. campestris (strain ATCC 33913 / DSM 3586 / NCPPB 528 / LMG 568 / P 25): metXS (Q8P6V8), XCC2228 (Q8P8L2)
- Yersinia enterocolitica serotype O:8 / biotype 1B (strain NCTC 13174 / 8081): metAS (A1JRX9)
- Yersinia pestis: metAS (Q8ZAR4)
- Yersinia pestis (strain Pestoides F): metAS (A4TH30)
- Yersinia pestis bv. Antiqua (strain Angola): metAS (A9R941)
- Yersinia pestis bv. Antiqua (strain Antiqua): metAS (Q1CC38)
- Yersinia pestis bv. Antiqua (strain Nepal516): metAS (Q1CNT5)
- Yersinia pseudotuberculosis serotype I (strain IP32953): metAS (Q664W1)
- Yersinia pseudotuberculosis serotype IB (strain PB1/+): metAS (B2K4Z5)
- Yersinia pseudotuberculosis serotype O:1b (strain IP 31758): metAS (A7FDF8)
- Yersinia pseudotuberculosis serotype O:3 (strain YPIII): metAS (B1JJL9)

This is EC 2.3.1.46, homoserine O-succinyltransferase.
Other names: homoserine O-transsuccinylase
Class: Transferases (EC 2.-.-.-) > Acyltransferases (EC 2.3.-.-) > Transferring groups other than amino-acyl groups (EC 2.3.1.-)
